Organism: Enterobacter sp. 638
Source: RegPrecise 3
Regulator type: Transcription factor
Size: 3 genes in 2 operons
Method: comparative genomics reconstruction; positions are relative to the first gene's start codon

Regulated operons:
Operon PF01654-PF02322
  Site: AACTGTTATACCTAA-(9)-TTCTGACTCTGATAG at -93 (score 7.7)
  PF01654 (Ent638_2131): Cytochrome d ubiquinol oxidase subunit I (EC 1.10.3.-)
  PF02322 (Ent638_2132): Cytochrome d ubiquinol oxidase subunit II (EC 1.10.3.-)
Operon PF10777
  Site: AACTGTTATGCTTTT-(9)-AACTGTTACTTTTTT at -104 (score 8.8)
  PF10777 (Ent638_0938): Extracytoplasmic function sigma factor YlaC

Regulon: YdcR regulon
Regulator family: GntR/MocR
Regulator locus tag: Ent638_2129
Regulog: YdcR - Enterobacteriales
